CABLES1: pathway-derived functional interactions
Reactome functional interaction network. Organism: Homo sapiens.

CABLES1 acts on [activation, same complex, shared input] CDK2, WEE1.
CABLES1 acts on [activation] CDH2, CTNNA1, CTNNB1, CTNND1, TP63.
CABLES1 is acted on by [expression control] TP53, TP73.
CABLES1 is functionally linked, without direction, to [same complex, shared input] ABL1, CDK5.
CABLES1 is functionally linked, without direction, to [same complex] ROBO1, SLIT1.